Organism: Mus musculus
Source: CORUM
Purification: pull down;  coimmunoprecipitation;  two hybrid
Reference: PMID 15778499

Subunits (2):
- Hivep1 (human immunodeficiency virus type I enhancer binding protein 1): Zinc finger protein 40 
- Spen (spen family transcription repressor): Msx2-interacting protein

Complex: Spen-Hivep1 complex
MINT and CRYBP1 form a complex on the Col2a1 enhancer.
Functions: RNA biosynthetic process; skeletal system development
